Organism: Homo sapiens
Source: CollecTRI2
Regulator class: transcription cofactor
Content: signed links from curated resources and from text mining of abstracts (ExTRI2); counts in brackets are statements of an increase or a decrease

Activated targets (12):
- CDKN1A (cyclin dependent kinase inhibitor 1A): ExTRI2; PMID 28717191, 31002342
- CUL3 (cullin 3): ExTRI2; PMID 26219975
- CXCL8 (C-X-C motif chemokine ligand 8): ExTRI2; PMID 22081603
- DEPTOR (DEP domain containing MTOR interacting protein): ExTRI2; PMID 31002342, 22745582
- FBXW7 (F-box and WD repeat domain containing 7): ExTRI2; PMID 22405651
- MUC5AC (mucin 5AC, oligomeric mucus/gel-forming): ExTRI2; PMID 23392388
- NFKBIA (NFKB inhibitor alpha): ExTRI2; PMID 31002342
- PIGF (phosphatidylinositol glycan anchor biosynthesis class F): ExTRI2; PMID 25118498
- PMAIP1 (phorbol-12-myristate-13-acetate-induced protein 1): ExTRI2; PMID 26045051
- STAT3 (signal transducer and activator of transcription 3): ExTRI2; PMID 15194700
- STAT5A (signal transducer and activator of transcription 5A): ExTRI2; PMID 15194700
- VMP1 (vacuole membrane protein 1): ExTRI2; PMID 37629161

Repressed targets (9):
- BTRC (beta-transducin repeat containing E3 ubiquitin protein ligase): ExTRI2; PMID 27099313, 17318178
- DCTN6 (dynactin subunit 6): ExTRI2 (1 up, 1 down); PMID 28717191, 21779466, 31002342, 31208947
- DKK1 (dickkopf Wnt signaling pathway inhibitor 1): ExTRI2; PMID 28229932
- IL31 (interleukin 31): ExTRI2; PMID 20335179
- IRF3 (interferon regulatory factor 3): ExTRI2; PMID 27099313
- PDCD4 (programmed cell death 4): ExTRI2; PMID 25882842
- SLC1A5 (solute carrier family 1 member 5): ExTRI2; PMID 35641493
- VHL (von Hippel-Lindau tumor suppressor): ExTRI2; PMID 24145437
- WEE1 (WEE1 G2 checkpoint kinase): ExTRI2; PMID 28717191, 31208947

Targets with no sign in the literature, given a positive sign by the database's default rules (20):
- RHOA (ras homolog family member A): ExTRI2; PMID 20603103
- CKB (creatine kinase B): ExTRI2; PMID 33268465
- EID1 (EP300 interacting inhibitor of differentiation 1): ExTRI2; PMID 21873567
- TAX1BP1 (Tax1 binding protein 1): ExTRI2; PMID 21873567
- DDIT3 (DNA damage inducible transcript 3): ExTRI2; PMID 23213463
- MLX (MAX dimerization protein MLX): ExTRI2; PMID 21873567
- MRFAP1 (Morf4 family associated protein 1): ExTRI2; PMID 21873567
- CDT1 (chromatin licensing and DNA replication factor 1): ExTRI2; PMID 21779466
- CLN5 (CLN5 lysosomal BMP synthase): ExTRI2; PMID 36368077
- ATF4 (activating transcription factor 4): ExTRI2; PMID 26983464, 28450112
- KLF5 (KLF transcription factor 5): ExTRI2; PMID 21873567
- MORF4L1 (mortality factor 4 like 1): ExTRI2; PMID 21873567
- KAT2A (lysine acetyltransferase 2A): ExTRI2; PMID 21987584
- GLI3 (GLI family zinc finger 3): ExTRI2; PMID 27220849
- ANKRD55 (ankyrin repeat domain 55): ExTRI2; PMID 22130326
- MAGEA6 (MAGE family member A6): ExTRI2; PMID 21873567
- NFE2L2 (NFE2 like bZIP transcription factor 2): ExTRI2; PMID 29128526
- TNFAIP1 (TNF alpha induced protein 1): ExTRI2; PMID 32327643
- ORC6 (origin recognition complex subunit 6): ExTRI2; PMID 21873567
- MORF4L2 (mortality factor 4 like 2): ExTRI2; PMID 21873567

Regulator: IL31RA (interleukin 31 receptor A)
